A compound

Properties:
Formula: C16H26O3
Exact mass: 266.1882
Mol weight: 266.38

Classification:
Phytochemical compounds > Terpenoids > Sesquiterpenoids (C15) > Bisabolanes

This compound is Juvabione.
KEGG compound C09693

Cross-references:
CAS: 17904-27-7
PubChem: 11883
KNApSAcK: C00003156
NIKKAJI: J14.139I
